Pathway figure: Reported Proposed Biosynthetic Pathway of Ommatins4,12,13
Paper: Efficient Biomimetic
Total Synthesis, Characterization,
and Antioxidant Activity of Ommatins. Lili Huang, et al. JACS Au. 2024 Nov 25;4(11). PMC11600184, S1
Text mining of the figure suggests these Homo sapiens genes: DLX3, TDO2, KMO, GLI3, PCBD1, IK, DYRK3

Caption: TDO—tryptophan 2,3-dioxygenase, KFase—kynurenine formamidase, KMO—kynurenine 3-monooxygenase, PHS—phenoxazinone synthase, oxd.—oxidation, and red.—reduction
